eIF4AIII-Btz complex

Organism: Homo sapiens

Subunits
Protein CASC3 (CASC3, UniProt O15234). Core component of the splicing-dependent multiprotein exon junction complex (EJC) deposited at splice junctions on mRNAs. The EJC is a dynamic structure consisting of core proteins and several peripheral nuclear and cytoplasmic associated factors that join the complex only transiently either during EJC assembly or during subsequent mRNA metabolism. The EJC marks the position of the exon-exon junction in the mature mRNA for the gene expression machinery and the core components remain bound to spliced mRNAs throughout all stages of mRNA metabolism thereby influencing downstream processes including nuclear mRNA export, subcellular mRNA localization, translation efficiency and nonsense-mediated mRNA decay (NMD). Stimulates the ATPase and RNA-helicase activities of EIF4A3. Plays a role in the stress response by participating in cytoplasmic stress granules assembly and by favoring cell recovery following stress. Component of the dendritic ribonucleoprotein particles (RNPs) in hippocampal neurons. May play a role in mRNA transport. Binds spliced mRNA in sequence-independent manner, 20-24 nucleotides upstream of mRNA exon-exon junctions. Binds poly(G) and poly(U) RNA homopolymer.
Eukaryotic initiation factor 4A-III (EIF4A3, UniProt P38919), EC 3.6.4.13. ATP-dependent RNA helicase. Component of a splicing-dependent multiprotein exon junction complex (EJC) deposited at splice junction on mRNAs. The EJC is a dynamic structure consisting of a few core proteins and several more peripheral nuclear and cytoplasmic associated factors that join the complex only transiently either during EJC assembly or during subsequent mRNA metabolism. Core components of the EJC, that remains bound to spliced mRNAs throughout all stages of mRNA metabolism, functions to mark the position of the exon-exon junction in the mature mRNA and thereby influences downstream processes of gene expression including mRNA splicing, nuclear mRNA export, subcellular mRNA localization, translation efficiency and nonsense-mediated mRNA decay (NMD). Constitutes at least part of the platform anchoring other EJC proteins to spliced mRNAs. Its RNA-dependent ATPase and RNA-helicase activities are induced by CASC3, but abolished in presence of the MAGOH/RBM8A heterodimer, thereby trapping the ATP-bound EJC core onto spliced mRNA in a stable conformation. The inhibition of ATPase activity by the MAGOH/RBM8A heterodimer increases the RNA-binding affinity of the EJC. Involved in translational enhancement of spliced mRNAs after formation of the 80S ribosome complex. Binds spliced mRNA in sequence-independent manner, 20-24 nucleotides upstream of mRNA exon-exon junctions. Shows higher affinity for single-stranded RNA in an ATP-bound core EJC complex than after the ATP is hydrolyzed.